Candidate Homo sapiens genes, from OCR of the figure and alias matching: EZH2, BTK, MTOR, MYD88, ABCC4, JAK3, JAK2, STAT3, GATA4, MYC, NANOG, SOX2

Caption: Mechanisms of senescence-associated lymphoma progression and drug resistance. Multiple mechanisms of lymphomagenesis and drug resistance participate in the ageing environment, including DNA damage caused by chemotherapy drugs, BTK inhibitor resistance mediated by signalling pathways, epigenetic regulation inducing TIS, immune regulation restraining drug resistance in lymphoma, autophagy mediating lymphoma progression, and hypoxia promoting lymphoma stem cell self-renewal. SASP, senescent-associated secretory phenotype; SA-β-gal, senescence-associated β-galactosidase; TIS, therapy-induced senescence; SIPS, stress-induced premature senescence; OIS, oncogene-induced senescence; Timp-1, tissue inhibitor of metalloproteinases-1; BTK, Bruton's tyrosine kinase; AK, aurora kinase; NHL, non-Hodgkin lymphoma; DNMTi, DNA methyltransferase inhibitors; EZH2, enhancer of zeste homolog 2; H3K9me3, trimethylation of histone H3 lysine 9; PD-L1, programmed cell death 1 ligand 1; ABCC4, ATP-binding cassette transporter 4; ATM, ataxia-telangiectasia mutated; E3, ubiquitin ligase; GATA4, GATA binding protein 4
Paper: Ageing microenvironment mediates lymphocyte carcinogenesis and lymphoma drug resistance: From mechanisms to clinical therapy (Review). Yue Zhang, et al. Int J Oncol. 2024 Jun;64(6). PMC11095602, F2
Pathway figure: Senescence-associated lymphoma progression and drug resistance
